# AHNAK2
Organism: Homo sapiens
Identifier: Q8IVF2
Protein name: Protein AHNAK2

Regulation collected from pathway and interaction resources:
1. Signalling regulators without a cited paper, each acts on AHNAK2: MAPK1 [iPTMnet]

Intercellular roles and location: intracellular